spermine and spermidine degradation I

Organism: Homo sapiens
Source: HumanCyc 17.1

Steps:
1. spermine + acetyl-CoA => H+ + coenzyme A + N1-acetylspermine (EC 2.3.1.57)
   enzyme: Diamine acetyltransferase 2, encoded by SAT2
   enzyme: Diamine acetyltransferase 1, encoded by SAT1. Note: The subunit apparent molecular mass was determined by SDS-PAGE [PMID 1989509].
   enzyme: spermine N1-acetyltransferase, encoded by SAT1; evidence: experimental, PMID 7873553. Note: The native apparent molecular mass was determined by gel filtration chromatography [PMID 1989509]. This cytosolic enzyme catalyzes the rate-limiting step in the polyamine catabolic pathway and is a major regulator of intracellular polyamine concentrations (see pathway spermine and spermidine degradation I). Its expression can be induced by toxins, cellular stress and a variety of polyamine analogs. It has been of interest as a target for cancer chemotherapy (in [PMID 17371265, 13678416]). Reviewed in [PMID 8500690]. It is distinguished from the nuclear N8-specific acetyltransferase, the substrate specificity of which includes histones and which is not inducible (in [PMID 13678416]). A second enzyme, SSAT2, has been described which has 46% identity to SSAT1 and does not function in polyamine catabolism [PMID 17011643]. Overexpression of the gene encoding this enzyme results in putrescine accumulation and has been proposed to be associated with a keratosis folicularis spinulosa decalvans phenotype [PMID 12215835]. The crystal structure of this enzyme has been determined [PMID 16455797]. Critical residues at the active site were identified using alanine scanning mutagenesis [PMID 8670140]. The enzyme has been expressed in Escherichia coli, purified, and shown to have properties similar to the enzyme purified from human cancer cell lines [PMID 7873553]. It has been purified from human large cell lung carcinoma and melanoma cell lines [PMID 2241897, 1989509]. It was suggested to be a homotetramer [PMID 1989509].
2. H2O + N1-acetylspermine + oxygen => 3-acetamidopropanal + hydrogen peroxide + spermidine (EC 1.5.3.13)
   enzyme: Membrane primary amine oxidase, encoded by AOC3; located in plasma membrane. Note: AOC3 encodes vascular adhesion protein 1 (VAP-1) an endothelial sialoglycoprotein, which is also a semicarbazide-sensitive amine oxidase [PMID 19218346]. VAP-1 is induced under inflammatory conditions and promotes lymphocyte recirculation. It mediates the binding of lymphocytes to peripheral lymph node vascular endothelial cells independent of L-selectin [PMID 9653080]. VAP-1 is an 84.6 kD type II transmembrane protein that can exist as a 180 kD homodimer in vivo [PMID 9653080]. It can also form a heterodimer with AOC2 [PMID 19588076]. It may play a role in adipogenesis [PMID 17400359].
   enzyme: Peroxisomal N(1)-acetyl-spermine/spermidine oxidase, encoded by PAOX
3. spermine + H2O + oxygen => 3-aminopropanal + hydrogen peroxide + spermidine (EC 1.5.3.16, 1.5.3.17)
   enzyme: spermine oxidase, encoded by SMOX; evidence: experimental, PMID 12727196, 12141946. Note: Recombinant enzyme was transiently transfected into human kidney HEK-293 cells and assayed in cell lysates. It was found to have a strong preference for spermine over N1-acetylspermine. It did not use spermidine, or its acetylated derivatives. The enzyme directly oxidized spermine to spermidine and was accordingly named spermine oxidase [PMID 12141946]. Polyamine analogs that selectively inhibit this enzyme have been identified, and studied using the human and murine enzymes [PMID 12727196, 16519678]. This oxidase is one of two or more oxidases involved in intracellular polyamine catabolism. It is distinguished from N1-acetylpolyamine oxidase (3-acetamamidopropanal -forming) (APAO) by its inducible expression by polyamine analogs, its substrate specificity and its localization in the cytosol (reviewed in [PMID 17371265]). Recombinant human enzyme expressed in Escherichia coli has been purified and characterized. Its apparent molecular mass was determined by SDS-PAGE. However, its native apparent molecular mass could not be determined due to insolubility, probably resulting from inclusion body formation [PMID 12727196].
4. acetyl-CoA + spermidine => H+ + N1-acetylspermidine + coenzyme A (EC 2.3.1.57)
   enzyme: spermidine N1-acetyltransferase, encoded by SAT1; inhibited by N1,N11-bis(ethyl)norspermine (competitive); evidence: experimental, PMID 7873553. Note: This enzyme acetylates specifically at primary amino groups using a Bi Bi kinetic mechanism. putrescine is not a substrate (in [PMID 13678416]. The native apparent molecular mass was determined by gel filtration chromatography [PMID 1989509]. This cytosolic enzyme catalyzes the rate-limiting step in the polyamine catabolic pathway and is a major regulator of intracellular polyamine concentrations (see pathway spermine and spermidine degradation I). Its expression can be induced by toxins, cellular stress and a variety of polyamine analogs. It has been of interest as a target for cancer chemotherapy (in [PMID 17371265, 13678416]). Reviewed in [PMID 8500690]. It is distinguished from the nuclear N8-specific acetyltransferase, the substrate specificity of which includes histones and which is not inducible (in [PMID 13678416]). A second enzyme, SSAT2, has been described which has 46% identity to SSAT1 and does not function in polyamine catabolism [PMID 17011643]. Overexpression of the gene encoding this enzyme results in putrescine accumulation and has been proposed to be associated with a keratosis folicularis spinulosa decalvans phenotype [PMID 12215835]. The crystal structure of this enzyme has been determined [PMID 16455797]. Critical residues at the active site were identified using alanine scanning mutagenesis [PMID 8670140]. The enzyme has been expressed in Escherichia coli, purified, and shown to have properties similar to the enzyme purified from human cancer cell lines [PMID 7873553]. It has been purified from human large cell lung carcinoma and melanoma cell lines [PMID 2241897, 1989509]. It was suggested to be a homotetramer [PMID 1989509].
   enzyme: Diamine acetyltransferase 2, encoded by SAT2
   enzyme: Diamine acetyltransferase 1, encoded by SAT1. Note: The subunit apparent molecular mass was determined by SDS-PAGE [PMID 1989509].
   follows step 2
5. H2O + N1-acetylspermidine + oxygen => 3-acetamidopropanal + hydrogen peroxide + putrescine (EC 1.5.3.13, 1.5.3.17)
   no enzyme is linked to this step in the database

Genes (5): SAT2, SAT1, AOC3, PAOX, SMOX

Identifier: PWY-6117
Synonyms: polyamine degradation I
Pathway class: Spermine and Spermidine Degradation
Evidence: computational, experimental

Summary:
General Background Polyamines such as spermine and spermidine are required for normal cellular function through their interaction with cellular macromolecules. They are critical regulators of cell growth, differentiation and death. Their metabolism is complex and many mechanisms regulate their levels to maintain polyamine homeostasis, including transcriptional, translational and post-translational regulation. Polyamine research has been of particular interest in the development of drugs to treat parasitic infections and cancer. The three polyamines spermine, spermidine and putrescine are biosynthesized from L-arginine (via L-ornithine) and L-methionine (see pathways spermine biosynthesis, spermidine biosynthesis I and putrescine biosynthesis III). Their degradation has been described as a retroconversion (or counter-conversion) of the biosynthetic process. Reviewed in [PMID 13678416] and [PMID 16756494]. Also see putrescine degradation III. About This Pathway The main mechanism for spermine and spermidine degradation involves the use of acetyl-CoA to convert them to N1-acetylated derivatives in the cytosol (a rate-limiting, or regulatory step) controlled by the inducible enzyme spermidine/spermine N1-acetyltransferase. This is followed by oxidation of the N1-acetylated derivatives in perosxisomes by a peroxisomal polyamine oxidase that has a preference for acetylated substrates. In addition, a cytosolic spermine oxidase degrades spermine to spermidine. In addition to their retroconversion to spermidine or putrescine, the N1-acetylated derivatives are also exported from normal cells into the extracellular environment, as is putrescine. However, they are found in high concentration inside cancer cells, which links altered polyamine metabolism with carcinogenesis. This is an active field of research. The direct conversion of spermine to spermidine without acetylation, via spermine oxidase, is a more recent discovery and its significance to polyamine metabolism is under investigation. Reviewed in [PMID 13678416, 16756494] and [PMID 17371265].
